selenophosphate + UDP-N-acetyl-alpha-D-galactosamine + H2O = N-acetyl-1-seleno-beta-D-galactosamine + UDP + phosphate + H(+)
Rhea reaction RHEA:82459

Left side:
- selenophosphate: CHEBI:16144; formula O3PSe, charge -3; SMILES [O-]P([O-])([O-])=[Se]
- UDP-N-acetyl-alpha-D-galactosamine [UDP-N-acetyl-α-D-galactosamine(2−)]: CHEBI:67138; formula C17H25N3O17P2, charge -2; SMILES CC(=O)N[C@H]1[C@@H](OP(=O)([O-])OP(=O)([O-])OC[C@H]2O[C@@H](n3ccc(=O)[nH]c3=O)[C@H](O)[C@@H]2O)O[C@H](CO)[C@H](O)[C@@H]1O
- H2O [water]: CHEBI:15377; formula H2O, charge 0; SMILES O
Right side:
- N-acetyl-1-seleno-beta-D-galactosamine [N-acetyl-1-seleno-β-D-galactosamine(1−)]: CHEBI:232349; formula C8H14NO5Se, charge -1; SMILES CC(=O)N[C@@H]1[C@@H](O)[C@@H](O)[C@@H](CO)O[C@H]1[Se-]
- UDP [UDP(3−)]: CHEBI:58223; formula C9H11N2O12P2, charge -3; SMILES O=c1ccn([C@@H]2O[C@H](COP(=O)([O-])OP(=O)([O-])[O-])[C@@H](O)[C@H]2O)c(=O)[nH]1
- phosphate [hydrogenphosphate]: CHEBI:43474; formula HO4P, charge -2; SMILES O=P([O-])([O-])O
- H(+) [hydron]: CHEBI:15378; formula H, charge 1; SMILES [H+]
Reaction SMILES (left to right): [O-]P([O-])([O-])=[Se].CC(=O)N[C@H]1[C@@H](OP(=O)([O-])OP(=O)([O-])OC[C@H]2O[C@@H](N3C=CC(=O)NC3=O)[C@H](O)[C@@H]2O)O[C@H](CO)[C@H](O)[C@@H]1O.[H]O[H]>>CC(=O)N[C@@H]1[C@@H](O)[C@@H](O)[C@@H](CO)O[C@H]1[Se-].O=C1C=CN([C@@H]2O[C@H](COP(=O)([O-])OP(=O)([O-])[O-])[C@@H](O)[C@H]2O)C(=O)N1.O=P([O-])([O-])O.[H+]
Status: approved, chemically balanced.

Literature: PMID:38395953
